Compound: Bis(4-nitrophenyl)phosphate
KEGG compound C03779
Also called: Bis-4-nitrophenyl phosphate

Properties:
* Formula: C12H9N2O8P
* Exact mass: 340.0097
* Mol weight: 340.18

Cross-references:
* CAS: 645-15-8
* PubChem: 6530
* ChEBI: 3122
* PDB-CCD: B4N[PDBj]
* J-GLOBAL: J205.923A
